ribose-5-phosphate (cpd00101) in ModelSEED biochemistry

formula C5H9O8P, charge -2, mass 229.0; SMILES O=P([O-])([O-])OC[C@H]1OC(O)[C@H](O)[C@@H]1O; InChIKey KTVPXOYAKDPRHY-SOOFDHNKSA-L

Synonyms: 5-O-phosphonato-D-ribofuranose; 5-O-phosphonato-D-ribose; aldehydo-D-ribose 5-phosphate; keto-D-ribose 5-phosphate; CPD-15317; D-Ribose 5-phosphate; D-ribofuranose 5-phosphate; D-ribose 5'-phosphate

KEGG C00117; MetaCyc CPD-15317, CPD-15895, RIBOSE-5P; ChEBI 58273, 78346; BiGG r5p

Formed in:
- H2O + AMP => ribose-5-phosphate + Adenine (rxn00131, EC 3.2.2.4)
- H2O + CMP <=> ribose-5-phosphate + Cytosine (rxn00362, EC 3.2.2.10)
- ATP + D-Ribose <=> ADP + H+ + ribose-5-phosphate (rxn00772, EC 2.7.1.15)
- H2O + ADPribose => AMP + 2 H+ + ribose-5-phosphate (rxn00775, EC 3.6.1.-, 3.6.1.13)
- Ribose 1-phosphate <=> ribose-5-phosphate (rxn00778, EC 5.4.2.2, 5.4.2.7)
- H2O + IMP <=> ribose-5-phosphate + HYXN (rxn00833, EC 3.2.2.12)
- H2O + Nicotinamide ribonucleotide => H+ + ribose-5-phosphate + Nicotinamide (rxn00940, EC 3.2.2.14, 3.2.2.6)
- Glyceraldehyde3-phosphate + Sedoheptulose7-phosphate <=> ribose-5-phosphate + D-Xylulose5-phosphate (rxn01200, EC 2.2.1.1)
- H2O + Pyrimidine 5'-nucleotide => H+ + ribose-5-phosphate + Pyrimidine (rxn01562, EC 3.2.2.10)
- TPP + Sedoheptulose7-phosphate <=> ribose-5-phosphate + 2-(1,2-Dihydroxyethyl)-TPP (rxn04678, EC 2.2.1.1)
- H2O [inside] + Nicotinamide ribonucleotide [outside] => H+ [inside] + ribose-5-phosphate [inside] + Nicotinamide [inside] (rxn08996, EC 3.2.2.14)
- ribose-5-phosphate [inside] <=> ribose-5-phosphate [outside] (rxn09223)
- H2O + Pyrimidine-nucleotides <=> ribose-5-phosphate + Pyrimidines (rxn18014, EC 3.2.2.10)
- ATP + RIBOSE <=> ADP + H+ + ribose-5-phosphate (rxn20780, EC 2.7.1.15)
- H2O + Isopentenyl-AMP <=> ribose-5-phosphate + N6-Dimethylallyladenine (rxn23924, EC 3.2.2.-)
- H2O + trans-Zeatin riboside monophosphate <=> ribose-5-phosphate + Zeatin (rxn23925)
- H2O + Nicotinate ribonucleotide => H+ + ribose-5-phosphate + Niacin (rxn24929, EC 3.2.2.-)
- ATP + Ribose <=> ADP + H+ + ribose-5-phosphate (rxn30765, EC 2.7.1.15)
- Nicotinate ribonucleotide => ribose-5-phosphate + Niacin (rxn30965)
- ADPribose => AMP + ribose-5-phosphate (rxn30976)
- L-ribulose-5-phosphate <=> ribose-5-phosphate (rxn33860, EC 5.3.1.6)
- ATP + beta-D-Ribofuranose <=> ADP + H+ + ribose-5-phosphate (rxn37018, EC 2.7.1.15)
- H2O + PRPP => PPi + ribose-5-phosphate (rxn40755)
- H2O + 5-hydroxymethylcytidine 5'-phosphate <=> ribose-5-phosphate + 5-hydroxymethylcytosine (rxn41419, EC 3.2.2.-)
- H2O + Pyrimidine-ribonucleotides <=> ribose-5-phosphate + Pyrimidine-Bases (rxn44827, EC 3.2.2.10)
- H2O + 5-Amino-6--5-phosphoribosylaminouracil <=> ribose-5-phosphate + 5,6-diamino-2,4-dihydroxypyrimidine (rxn46444)
- H2O + D-ribofuranose 2,5-bisphosphate => Phosphate + ribose-5-phosphate (rxn47252)
- 5-O-phosphono-beta-D-ribofuranose <=> ribose-5-phosphate (rxn48039)
- alpha-D-Ribose 5-phosphate <=> ribose-5-phosphate (rxn48508)
- H2O + a pyrimidine ribonucleoside 5'-phosphate <=> ribose-5-phosphate + a pyrimidine nucleobase (rxn48834)
- H2O + 2,5-Diamino-6-(5'-phosphoribosylamino)-4-pyrimidineone <=> ribose-5-phosphate + 2,5,6-triamino-4-hydroxypyrimidine (rxn49548)
- H2O + UMP => Uracil + ribose-5-phosphate (rxn53351)
- H2O + GMP <=> ribose-5-phosphate + Guanine (rxn53352)
- H2O + SEP-540 <=> ribose-5-phosphate + SEP-328 (rxn59734)
Consumed in:
- ATP + ribose-5-phosphate <=> AMP + H+ + PRPP (rxn00770, EC 2.7.6.1)
- ATP + ribose-5-phosphate <=> ADP + H+ + Ribose 1,5-bisphosphate (rxn00771, EC 2.7.1.18)
- ADP + H+ + ribose-5-phosphate <=> Phosphate + ADPribose (rxn00773, EC 2.7.7.35)
- ATP + NH3 + ribose-5-phosphate <=> ADP + Phosphate + H+ + 5-Phosphoribosylamine (rxn00774, EC 6.3.4.7)
- Uracil + ribose-5-phosphate <=> H2O + Pseudouridine 5'-phosphate (rxn00776, EC 3.2.-.-, 4.2.1.70)
- ribose-5-phosphate <=> D-Ribulose5-phosphate (rxn00777, EC 5.3.1.6)
- ribose-5-phosphate + ACTN <=> Acetaldehyde + 1-Deoxy-D-altro-heptulose 7-phosphate (rxn01687, EC 2.2.1.4)
- ribose-5-phosphate + Aminofructose 6-phosphate => Sedoheptulose7-phosphate + Iminoerythrose 4-phosphate (rxn04443, EC 2.2.1.1)
- H2O + ribose-5-phosphate <=> Phosphate + D-Ribose (rxn09222)
- Glycine + H+ + L-Cysteine + ribose-5-phosphate + O-Acetyl-L-homoserine => 3 H2O + CO2 + NH3 + Pyruvate + Acetate + GABA + 4-Methyl-5--2-phosphoethyl-thiazole (rxn09630)
- L-Glutamine + H+ + ribose-5-phosphate + Glyceraldehyde3-phosphate <=> Pyridoxal phosphate + unknown 2 (rxn10005)
- ATP + ribose-5-phosphate => ADP + PRPP (rxn11092)
- ribose-5-phosphate + dATP <=> H+ + PRPP + dAMP (rxn11267)
- ribose-5-phosphate => Formate + H+ + 3-4-dihydroxy-2-butanone4-phosphate (rxn13905)
- L-Glutamine + ribose-5-phosphate + Glyceraldehyde3-phosphate => 3 H2O + Phosphate + Pyridoxal phosphate + L-Glutamate + H+ (rxn21635, EC 4.3.3.6)
- NH3 + ribose-5-phosphate + Glyceraldehyde3-phosphate => 4 H2O + Phosphate + Pyridoxal phosphate + H+ (rxn23024, EC 4.3.3.6)
- ribose-5-phosphate + L-Xylulose 5-phosphate <=> Glyceraldehyde3-phosphate + Sedoheptulose7-phosphate (rxn30570, EC 2.2.1.1)
- ribose-5-phosphate + CPD-15709 <=> Glyceraldehyde3-phosphate + D-glycero-D-altro-octulose 8-phosphate (rxn41311, EC 2.2.1.-)
- ribose-5-phosphate + Sedoheptulose7-phosphate <=> D-Erythrose4-phosphate + D-glycero-D-altro-octulose 8-phosphate (rxn44642)
- H2O + ribose-5-phosphate => Phosphate + Ribose (rxn46002)
- ATP + H+ + ribose-5-phosphate <=> PPi + ADPribose (rxn46431, EC 2.7.7.96)
- ribose-5-phosphate + L-lysyl-[protein] <=> H2O + N(6)-(5-O-phospho-D-ribulosyl)-L-lysyl-[protein] (rxn49074)
- CTP + H+ + ribose-5-phosphate <=> PPi + CDP-D-ribose (rxn53586)